MNXR156842: Exchange of HisTrpHis

Reaction: Histidyl-Tryptophanyl-Histidine [side 1] = Histidyl-Tryptophanyl-Histidine [side 2]
Mass and charge balanced. Transport between compartments.

The same reaction in each source database:
- BiGG EX_histrphis_e (Exchange of HisTrpHis): Histidyl-Tryptophanyl-Histidine [model boundary] = Histidyl-Tryptophanyl-Histidine [extracellular]
